ATP1B3 (Homo sapiens): relations recorded in Recon X
The pairs below are inferred automatically from reactions and complexes. Any citations are for those, not for the pair itself.

ATP1B3 catalyses a step that follows the step catalysed by CLTRN [PMID 8833915, 9159180, 10456317, 15632147, 18195088, 18400692 and 2 more]; RRM1 [PMID 1324004, 2206910, 8833915, 9159180, 10456317, 12719981 and 5 more]; RRM2 [PMID 1324004, 2206910, 8833915, 9159180, 10456317, 12719981 and 5 more]; RRM2B [PMID 1324004, 2206910, 8833915, 9159180, 10456317, 12719981 and 5 more]; SLC10A2 [PMID 2430951, 2477373, 2559024, 2838329, 6469982, 7592981 and 19 more]; SLC12A1 [PMID 2430951, 2477373, 2559024, 2838329, 7629105, 8640224 and 15 more]; SLC12A3 [PMID 2430951, 2477373, 2559024, 2838329, 8528245, 8670281 and 14 more]; SLC12A4 [PMID 2430951, 2477373, 2559024, 2838329, 8663127, 8798450 and 19 more]; SLC12A5 [PMID 2430951, 2477373, 2559024, 2838329, 8663127, 8798450 and 19 more]; SLC12A6 [PMID 2430951, 2477373, 2559024, 2838329, 8663127, 8798450 and 19 more]; SLC12A7 [PMID 2430951, 2477373, 2559024, 2838329, 8663127, 8798450 and 19 more]; SLC13A1 [PMID 2430951, 2477373, 2559024, 2838329, 8798450, 8833915 and 14 more]; SLC13A2 [PMID 2430951, 2477373, 2559024, 2838329, 8798450, 8833915 and 14 more]; SLC13A3 [PMID 2430951, 2477373, 2559024, 2838329, 8798450, 8833915 and 12 more]; SLC13A4 [PMID 2430951, 2477373, 2559024, 2838329, 8798450, 8833915 and 13 more]; SLC13A5 [PMID 2430951, 2477373, 2559024, 2838329, 8798450, 8833915 and 14 more]; SLC17A1 [PMID 2078500, 2430951, 2477373, 2559024, 2838329, 8288239 and 26 more]; SLC17A2 [PMID 8815811, 8833915, 9159180, 10456317, 12750889, 12759754 and 1 more]; SLC17A3 [PMID 8815811, 8833915, 9159180, 10456317, 12750889, 12759754 and 1 more]; SLC17A4 [PMID 8815811, 8833915, 9159180, 10456317, 12750889, 12759754 and 1 more]; SLC1A1 [PMID 2430951, 2477373, 2559024, 2838329, 7521911, 7791878 and 19 more]; SLC1A2 [PMID 2430951, 2477373, 2559024, 2838329, 7521911, 7791878 and 18 more]; SLC1A4 [PMID 8833915, 9159180, 10456317, 11824937, 14502423, 14530974]; SLC1A5 [PMID 8702519, 8833915, 9159180, 10456317, 14530974]; SLC1A6 [PMID 2430951, 2477373, 2559024, 2838329, 7521911, 7791878 and 18 more].
ATP1B3 catalyses a step that follows the step catalysed by SLC1A7 [PMID 2430951, 2477373, 2559024, 2838329, 7521911, 7791878 and 18 more]; SLC20A1 [PMID 2078500, 2430951, 2477373, 2559024, 2838329, 8041748 and 28 more]; SLC22A5 [PMID 2430951, 2477373, 2559024, 2838329, 8798450, 8833915 and 26 more]; SLC23A1 [PMID 2430951, 2477373, 2559024, 2838329, 8798450, 8833915 and 18 more]; SLC24A2 [PMID 2430951, 2477373, 2559024, 2838329, 8798450, 8833915 and 19 more]; SLC24A3 [PMID 2430951, 2477373, 2559024, 2838329, 8798450, 8833915 and 19 more]; SLC25A20 [PMID 8833915, 9159180, 10456317, 10823827]; SLC27A2 [PMID 8833915, 9159180, 10456317, 10479480, 12856180, 15522816]; SLC27A3 [PMID 8833915, 9159180, 9878842, 10456317, 12856180, 15522816]; SLC27A4 [PMID 8833915, 9159180, 9878842, 10456317, 12856180, 15522816]; SLC27A5 [PMID 8833915, 9159180, 10456317, 10479480, 12856180, 15522816]; SLC28A2 [PMID 2430951, 2477373, 2559024, 2838329, 8798450, 8833915 and 21 more]; SLC28A3 [PMID 2430951, 2477373, 2559024, 2838329, 8798450, 8833915 and 20 more]; SLC34A2 [PMID 2078500, 2430951, 2477373, 2559024, 2838329, 8288239 and 29 more]; SLC34A3 [PMID 2078500, 2430951, 2477373, 2559024, 2838329, 8288239 and 26 more]; SLC38A1 [PMID 1348489, 1376926, 2430951, 2477373, 2559024, 2838329 and 25 more]; SLC38A2 [PMID 1348489, 2430951, 2477373, 2559024, 2838329, 7534987 and 25 more]; SLC38A3 [PMID 2430951, 2477373, 2559024, 2838329, 8798450, 8833915 and 14 more]; SLC38A4 [PMID 1348489, 1376926, 7534987, 8833915, 8954799, 9159180 and 12 more]; SLC38A5 [PMID 2430951, 2477373, 2559024, 2838329, 8798450, 8833915 and 14 more]; SLC3A1 [PMID 8833915, 9159180, 10456317, 14770310]; SLC3A2 [PMID 1348489, 1376926, 2430951, 2477373, 2559024, 2838329 and 27 more]; SLC4A10 [PMID 2430951, 2477373, 2559024, 2838329, 8798450, 8833915 and 13 more]; SLC4A7 [PMID 8833915, 9159180, 10456317, 10993873, 11875267, 14722772]; SLC4A8 [PMID 2430951, 2477373, 2559024, 2838329, 8798450, 8833915 and 14 more].
ATP1B3 catalyses a step that follows the step catalysed by SLC5A1 [PMID 1372904, 1415574, 2430951, 2477373, 2490366, 2559024 and 35 more]; SLC5A10 [PMID 1372904, 1415574, 2430951, 2477373, 2559024, 2838329 and 20 more]; SLC5A11 [PMID 1372904, 2430951, 2477373, 2559024, 2838329, 7537337 and 19 more]; SLC5A12 [PMID 1372904, 1415574, 2430951, 2477373, 2559024, 2838329 and 20 more]; SLC5A2 [PMID 1372904, 1415574, 2430951, 2477373, 2559024, 2838329 and 24 more]; SLC5A3 [PMID 1372904, 1415574, 2430951, 2477373, 2490366, 2559024 and 30 more]; SLC5A5 [PMID 1372904, 2430951, 2477373, 2490366, 2559024, 2838329 and 25 more]; SLC5A7 [PMID 2430951, 2477373, 2559024, 2838329, 8798450, 8833915 and 13 more]; SLC5A9 [PMID 1372904, 1415574, 2430951, 2477373, 2559024, 2838329 and 24 more]; SLC6A1 [PMID 2387399, 2430951, 2477373, 2559024, 2838329, 7874447 and 15 more]; SLC6A11 [PMID 2387399, 2430951, 2477373, 2559024, 2838329, 7874447 and 17 more]; SLC6A12 [PMID 2430951, 2477373, 2559024, 2838329, 7589472, 7945388 and 15 more]; SLC6A13 [PMID 2387399, 2430951, 2477373, 2559024, 2838329, 7874447 and 15 more]; SLC6A14 [PMID 1348489, 1376926, 2430951, 2477373, 2559024, 2838329 and 30 more]; SLC6A2 [PMID 2008212, 2430951, 2477373, 2559024, 2838329, 8798450 and 13 more]; SLC6A20 [PMID 2430951, 2477373, 2559024, 2838329, 8798450, 8833915 and 15 more]; SLC6A3 [PMID 2430951, 2477373, 2559024, 2838329, 8798450, 8833915 and 12 more]; SLC6A4 [PMID 2430951, 2477373, 2559024, 2838329, 7681602, 8798450 and 14 more]; SLC6A5 [PMID 2430951, 2477373, 2559024, 2838329, 8183239, 8798450 and 14 more]; SLC6A6 [PMID 1324004, 2206910, 2430951, 2477373, 2559024, 2838329 and 18 more]; SLC6A7 [PMID 2430951, 2477373, 2559024, 2838329, 7651355, 7945388 and 14 more]; SLC6A8 [PMID 2430951, 2477373, 2559024, 2838329, 7945388, 7953292 and 14 more]; SLC7A1 [PMID 1348489, 1376926, 7534987, 8833915, 8954799, 9159180 and 12 more]; SLC7A2 [PMID 1348489, 1376926, 7534987, 8833915, 8954799, 9159180 and 12 more]; SLC7A3 [PMID 1348489, 1376926, 7534987, 8833915, 8954799, 9159180 and 12 more].
ATP1B3 catalyses a step that follows the step catalysed by SLC7A5 [PMID 8833915, 9159180, 10456317, 14770309, 14770310]; SLC7A6 [PMID 2430951, 2477373, 2559024, 2838329, 8798450, 8833915 and 16 more]; SLC7A7 [PMID 2430951, 2477373, 2559024, 2838329, 8798450, 8833915 and 15 more]; SLC7A9 [PMID 8833915, 9159180, 10456317, 12811560]; SLC8A2 [PMID 1374913, 2430951, 2477373, 2484986, 2559024, 2838329 and 16 more]; SLC9A1 [PMID 2430951, 2477373, 2536298, 2559024, 2581505, 2838329 and 20 more]; SLC9A2 [PMID 2430951, 2477373, 2536298, 2559024, 2581505, 2838329 and 20 more]; SLC9A3 [PMID 2430951, 2477373, 2536298, 2559024, 2581505, 2838329 and 20 more]; SLC9A4 [PMID 2430951, 2477373, 2536298, 2559024, 2581505, 2838329 and 20 more]; SLC9A7 [PMID 8833915, 9159180, 10456317, 11279194, 15522866]; SLC9A8 [PMID 8833915, 9159180, 10456317, 11279194, 15522866].
ATP1B3 catalyses a step that precedes the step catalysed by CLTRN [PMID 8833915, 9159180, 10456317, 15632147, 18195088, 18400692 and 2 more]; RRM1 [PMID 1324004, 2206910, 8833915, 9159180, 10456317, 12719981 and 5 more]; RRM2 [PMID 1324004, 2206910, 8833915, 9159180, 10456317, 12719981 and 5 more]; RRM2B [PMID 1324004, 2206910, 8833915, 9159180, 10456317, 12719981 and 5 more]; SLC10A2 [PMID 2430951, 2477373, 2559024, 2838329, 6469982, 7592981 and 19 more]; SLC12A1 [PMID 2430951, 2477373, 2559024, 2838329, 7629105, 8640224 and 17 more]; SLC12A3 [PMID 2430951, 2477373, 2559024, 2838329, 8528245, 8670281 and 16 more]; SLC12A4 [PMID 2430951, 2477373, 2559024, 2838329, 8663127, 8798450 and 19 more]; SLC12A5 [PMID 2430951, 2477373, 2559024, 2838329, 8663127, 8798450 and 19 more]; SLC12A6 [PMID 2430951, 2477373, 2559024, 2838329, 8663127, 8798450 and 20 more]; SLC12A7 [PMID 2430951, 2477373, 2559024, 2838329, 8663127, 8798450 and 19 more]; SLC13A1 [PMID 2430951, 2477373, 2559024, 2838329, 8798450, 8833915 and 14 more]; SLC13A2 [PMID 2430951, 2477373, 2559024, 2838329, 8798450, 8833915 and 14 more]; SLC13A3 [PMID 2430951, 2477373, 2559024, 2838329, 8798450, 8833915 and 12 more]; SLC13A4 [PMID 2430951, 2477373, 2559024, 2838329, 8798450, 8833915 and 13 more]; SLC13A5 [PMID 2430951, 2477373, 2559024, 2838329, 8798450, 8833915 and 14 more]; SLC17A1 [PMID 2078500, 2430951, 2477373, 2559024, 2838329, 8288239 and 26 more]; SLC17A2 [PMID 8815811, 8833915, 9159180, 10456317, 12750889, 12759754 and 1 more]; SLC17A3 [PMID 8815811, 8833915, 9159180, 10456317, 12750889, 12759754 and 1 more]; SLC17A4 [PMID 8815811, 8833915, 9159180, 10456317, 12750889, 12759754 and 1 more]; SLC1A1 [PMID 2430951, 2477373, 2559024, 2838329, 7521911, 7791878 and 22 more]; SLC1A2 [PMID 2430951, 2477373, 2559024, 2838329, 7521911, 7791878 and 18 more]; SLC1A4 [PMID 8833915, 9159180, 10456317, 11824937, 14502423, 14530974]; SLC1A5 [PMID 8702519, 8833915, 9159180, 10456317, 14530974]; SLC1A6 [PMID 2430951, 2477373, 2559024, 2838329, 7521911, 7791878 and 18 more].
ATP1B3 catalyses a step that precedes the step catalysed by SLC1A7 [PMID 2430951, 2477373, 2559024, 2838329, 7521911, 7791878 and 18 more]; SLC20A1 [PMID 2078500, 2430951, 2477373, 2559024, 2838329, 8041748 and 28 more]; SLC22A5 [PMID 2430951, 2477373, 2559024, 2838329, 8798450, 8833915 and 31 more]; SLC23A1 [PMID 2430951, 2477373, 2559024, 2838329, 8798450, 8833915 and 18 more]; SLC24A2 [PMID 2430951, 2477373, 2559024, 2838329, 8798450, 8833915 and 19 more]; SLC24A3 [PMID 2430951, 2477373, 2559024, 2838329, 8798450, 8833915 and 19 more]; SLC25A20 [PMID 8833915, 9159180, 10456317, 10823827]; SLC27A2 [PMID 8833915, 9159180, 10456317, 10479480, 12856180, 15522816]; SLC27A3 [PMID 8833915, 9159180, 9878842, 10456317, 12856180, 15522816]; SLC27A4 [PMID 8833915, 9159180, 9878842, 10456317, 12856180, 15522816]; SLC27A5 [PMID 8833915, 9159180, 10456317, 10479480, 12856180, 15522816]; SLC28A2 [PMID 2430951, 2477373, 2559024, 2838329, 8798450, 8833915 and 21 more]; SLC28A3 [PMID 2430951, 2477373, 2559024, 2838329, 8798450, 8833915 and 20 more]; SLC34A2 [PMID 2078500, 2430951, 2477373, 2559024, 2838329, 8288239 and 32 more]; SLC34A3 [PMID 2078500, 2430951, 2477373, 2559024, 2838329, 8288239 and 28 more]; SLC38A1 [PMID 1348489, 1376926, 2430951, 2477373, 2559024, 2838329 and 25 more]; SLC38A2 [PMID 1348489, 2430951, 2477373, 2559024, 2838329, 7534987 and 25 more]; SLC38A3 [PMID 2430951, 2477373, 2559024, 2838329, 8798450, 8833915 and 14 more]; SLC38A4 [PMID 1348489, 1376926, 7534987, 8833915, 8954799, 9159180 and 12 more]; SLC38A5 [PMID 2430951, 2477373, 2559024, 2838329, 8798450, 8833915 and 14 more]; SLC3A1 [PMID 8833915, 9159180, 10456317, 14770310]; SLC3A2 [PMID 1348489, 1376926, 2430951, 2477373, 2559024, 2838329 and 31 more]; SLC4A10 [PMID 2430951, 2477373, 2559024, 2838329, 8798450, 8833915 and 13 more]; SLC4A7 [PMID 8833915, 9159180, 10456317, 10993873, 11875267, 14722772]; SLC4A8 [PMID 2430951, 2477373, 2559024, 2838329, 8798450, 8833915 and 14 more].
ATP1B3 catalyses a step that precedes the step catalysed by SLC5A1 [PMID 1372904, 1415574, 2430951, 2477373, 2490366, 2559024 and 37 more]; SLC5A10 [PMID 1372904, 1415574, 2430951, 2477373, 2559024, 2838329 and 20 more]; SLC5A11 [PMID 1372904, 2430951, 2477373, 2559024, 2838329, 7537337 and 19 more]; SLC5A12 [PMID 1372904, 1415574, 2430951, 2477373, 2559024, 2838329 and 20 more]; SLC5A2 [PMID 1372904, 1415574, 2430951, 2477373, 2559024, 2838329 and 25 more]; SLC5A3 [PMID 1372904, 1415574, 2430951, 2477373, 2490366, 2559024 and 30 more]; SLC5A5 [PMID 1372904, 2430951, 2477373, 2490366, 2559024, 2838329 and 28 more]; SLC5A7 [PMID 2430951, 2477373, 2559024, 2838329, 8798450, 8833915 and 14 more]; SLC5A9 [PMID 1372904, 1415574, 2430951, 2477373, 2559024, 2838329 and 24 more]; SLC6A1 [PMID 2387399, 2430951, 2477373, 2559024, 2838329, 7874447 and 15 more]; SLC6A11 [PMID 2387399, 2430951, 2477373, 2559024, 2838329, 7874447 and 17 more]; SLC6A12 [PMID 2430951, 2477373, 2559024, 2838329, 7589472, 7945388 and 15 more]; SLC6A13 [PMID 2387399, 2430951, 2477373, 2559024, 2838329, 7874447 and 15 more]; SLC6A14 [PMID 1348489, 1376926, 2430951, 2477373, 2559024, 2838329 and 32 more]; SLC6A2 [PMID 2008212, 2430951, 2477373, 2559024, 2838329, 8798450 and 14 more]; SLC6A20 [PMID 2430951, 2477373, 2559024, 2838329, 8798450, 8833915 and 16 more]; SLC6A3 [PMID 2430951, 2477373, 2559024, 2838329, 8798450, 8833915 and 14 more]; SLC6A4 [PMID 2430951, 2477373, 2559024, 2838329, 7681602, 8798450 and 14 more]; SLC6A5 [PMID 2430951, 2477373, 2559024, 2838329, 8183239, 8798450 and 15 more]; SLC6A6 [PMID 1324004, 2206910, 2430951, 2477373, 2559024, 2838329 and 18 more]; SLC6A7 [PMID 2430951, 2477373, 2559024, 2838329, 7651355, 7945388 and 14 more]; SLC6A8 [PMID 2430951, 2477373, 2559024, 2838329, 7945388, 7953292 and 14 more]; SLC7A1 [PMID 1348489, 1376926, 7534987, 8833915, 8954799, 9159180 and 12 more]; SLC7A2 [PMID 1348489, 1376926, 7534987, 8833915, 8954799, 9159180 and 12 more]; SLC7A3 [PMID 1348489, 1376926, 7534987, 8833915, 8954799, 9159180 and 12 more].
ATP1B3 catalyses a step that precedes the step catalysed by SLC7A5 [PMID 8833915, 9159180, 10456317, 14770309, 14770310]; SLC7A6 [PMID 2430951, 2477373, 2559024, 2838329, 8798450, 8833915 and 16 more]; SLC7A7 [PMID 2430951, 2477373, 2559024, 2838329, 8798450, 8833915 and 19 more]; SLC7A9 [PMID 8833915, 9159180, 10456317, 12811560]; SLC8A2 [PMID 1374913, 2430951, 2477373, 2484986, 2559024, 2838329 and 16 more]; SLC9A1 [PMID 2430951, 2477373, 2536298, 2559024, 2581505, 2838329 and 20 more]; SLC9A2 [PMID 2430951, 2477373, 2536298, 2559024, 2581505, 2838329 and 20 more]; SLC9A3 [PMID 2430951, 2477373, 2536298, 2559024, 2581505, 2838329 and 20 more]; SLC9A4 [PMID 2430951, 2477373, 2536298, 2559024, 2581505, 2838329 and 20 more]; SLC9A7 [PMID 8833915, 9159180, 10456317, 11279194, 15522866]; SLC9A8 [PMID 8833915, 9159180, 10456317, 11279194, 15522866].
ATP1B3 controls transport of the chemical Sodium [PMID 8833915, 9159180, 10456317]; potassium(1+) [PMID 2430951, 2477373, 2559024, 2838329, 8798450, 8833915 and 10 more].
ATP1B3 is in a complex with ATP1A1.